Curated chemical-gene interactions, Comparative Toxicogenomics Database
Organism: Callitrichinae sp.

Interactions in context:
- CYP2D19 protein results in increased chemical synthesis of the compound (PMID 21184751)

Compound: 5-hydroxypropranolol (MeSH C542024)
